Regulator: WTM1
Species: Saccharomyces cerevisiae S288C
Database: Saccharomyces Genome Database
Regulator gene: YOR230W, transcriptional modulator

Targets (37):
- YBR225W, uncharacterized protein: microarray RNA expression level
- PGK1 (YCR012W), phosphoglycerate kinase: chromatin immunoprecipitation-chip, cellular response to heat
- RSA4 (YCR072C), Rsa4p: chromatin immunoprecipitation-chip, cellular response to heat
- PCL2 (YDL127W), cyclin PCL2: chromatin immunoprecipitation-chip, cellular response to heat
- CTH1 (YDR151C), putative mRNA-binding protein CTH1: chromatin immunoprecipitation-chip, cellular response to heat
- ATC1 (YDR184C), Atc1p: chromatin immunoprecipitation-chip, cellular response to heat
- ATO3 (YDR384C), putative ammonium permease ATO3: chromatin immunoprecipitation-chip, cellular response to heat
- GNP1 (YDR508C), glutamine permease GNP1: chromatin immunoprecipitation-chip, cellular response to heat
- PMP2 (YEL017C-A), proteolipid ATPase: chromatin immunoprecipitation-chip, cellular response to heat
- QCR6 (YFR033C), ubiquinol--cytochrome-c reductase subunit 6: chromatin immunoprecipitation-chip, cellular response to heat
- PRP18 (YGR006W), mRNA splicing protein PRP18: chromatin immunoprecipitation-chip, cellular response to heat
- MUP1 (YGR055W), Mup1p: chromatin immunoprecipitation-chip, cellular response to heat
- RPS0A (YGR214W), 40S ribosomal protein uS2 RPS0A: chromatin immunoprecipitation-chip, cellular response to heat
- COX6 (YHR051W), cytochrome c oxidase subunit VI: chromatin immunoprecipitation-chip, cellular response to heat
- HXT1 (YHR094C), hexose transporter HXT1: chromatin immunoprecipitation-chip, cellular response to heat
- NVJ1 (YHR195W), Nvj1p: microarray RNA expression level
- RPL34B (YIL052C), 60S ribosomal protein eL34 RPL34B: chromatin immunoprecipitation-chip, cellular response to heat
- YIL055C, uncharacterized protein: chromatin immunoprecipitation-chip, cellular response to heat
- GAT4 (YIR013C), Gat4p: chromatin immunoprecipitation-chip, cellular response to heat
- DPI8 (YJL133C-A), Dpi8p: chromatin immunoprecipitation-chip, cellular response to heat
- OPT1 (YJL212C), oligopeptide transporter OPT1: chromatin immunoprecipitation-chip, cellular response to heat
- TDH2 (YJR009C), glyceraldehyde-3-phosphate dehydrogenase (phosphorylating) TDH2: chromatin immunoprecipitation-chip, cellular response to heat
- TRK2 (YKR050W), Trk2p: chromatin immunoprecipitation-chip, cellular response to heat
- SRL3 (YKR091W), DNA-binding protein SRL3: chromatin immunoprecipitation-chip, cellular response to heat
- RPS0B (YLR048W), 40S ribosomal protein uS2 RPS0B: chromatin immunoprecipitation-chip, cellular response to heat
- PDR8 (YLR266C), Pdr8p: chromatin immunoprecipitation-chip, cellular response to heat
- ACO1 (YLR304C), aconitate hydratase ACO1: chromatin immunoprecipitation-chip, cellular response to heat
- NKP2 (YLR315W), Nkp2p: chromatin immunoprecipitation-chip, cellular response to heat
- BUD6 (YLR319C), formin-mediated actin nucleation enhancer: microarray RNA expression level
- YLR412C-A, uncharacterized protein: chromatin immunoprecipitation-chip, cellular response to heat
- UTP14 (YML093W), Utp14p: microarray RNA expression level
- RPL20A (YMR242C), 60S ribosomal protein eL20 RPL20A: chromatin immunoprecipitation-chip, cellular response to heat
- KRI1 (YNL308C), Kri1p: chromatin immunoprecipitation-chip, cellular response to heat
- MDH2 (YOL126C), malate dehydrogenase MDH2: chromatin immunoprecipitation-chip, cellular response to heat
- ELG1 (YOR144C), Elg1p: microarray RNA expression level
- PTP2 (YOR208W), tyrosine protein phosphatase PTP2: chromatin immunoprecipitation-chip, cellular response to heat
- EAF3 (YPR023C), Eaf3p: chromatin immunoprecipitation-chip, cellular response to heat
